NUDT18 (Homo sapiens): relations recorded in HumanCyc
The pairs below are inferred automatically from reactions and complexes. Any citations are for those, not for the pair itself.

NUDT18 controls consumption of 8-oxo-GDP(3-) [PMID 22556419]; 8-oxo-dADP [PMID 22556419]; 8-oxo-dGDP(3-) [PMID 22556419].
NUDT18 controls production of 8-oxo-GMP(2-) [PMID 22556419]; 8-oxo-dAMP(2-) [PMID 22556419]; 8-oxo-dGMP(2-) [PMID 22556419].